Glycerylphosphorylcholine
Mus musculus, Comparative Toxicogenomics Database, MeSH D005997

Effects on cell and tissue processes:
- [bisphenol F affects 1,2-diacyl-sn-glycero-3-phosphocholine metabolic process] which results in decreased abundance of Glycerylphosphorylcholine, in Liver (PMID 38685157)
- [Doxorubicin affects glycerophospholipid metabolic process] which affects the abundance of Glycerylphosphorylcholine, in Serum (PMID 36587877)
- fuzi drug herbal affects the reaction [[Doxorubicin affects glycerophospholipid metabolic process] which affects the abundance of Glycerylphosphorylcholine], in Serum (PMID 36587877)
- [fuzi drug herbal co-treated with Huang Qi] affects the reaction [[Doxorubicin affects glycerophospholipid metabolic process] which affects the abundance of Glycerylphosphorylcholine], in Serum (PMID 36587877)
- Huang Qi affects the reaction [[Doxorubicin affects glycerophospholipid metabolic process] which affects the abundance of Glycerylphosphorylcholine], in Serum (PMID 36587877)
- [penconazole affects glycolipid metabolic process] which results in decreased abundance of Glycerylphosphorylcholine, in Liver (PMID 31733957)
- [Heroin affects lipid metabolic process] which results in decreased abundance of Glycerylphosphorylcholine, in Liver (PMID 36502556)
- [2-chloroethyl ethyl sulfide affects metabolic process] which results in increased abundance of Glycerylphosphorylcholine, in Plasma (PMID 34534560)
- AHR gene alternative form affects the reaction [[beta-Naphthoflavone affects primary metabolic process] which results in decreased abundance of Glycerylphosphorylcholine], in Serum (PMID 29521512)
- [beta-Naphthoflavone affects primary metabolic process] which results in decreased abundance of Glycerylphosphorylcholine, in Serum (PMID 29521512)
- [cyanoginosin LR affects regulation of lipid metabolic process] which results in increased abundance of Glycerylphosphorylcholine, in Serum (PMID 26984711)
- [triptolide affects regulation of metabolic process] which results in decreased abundance of Glycerylphosphorylcholine, in Liver (PMID 32835833)
